SSH3 (Homo sapiens): relations recorded in HumanCyc
These relations were computed from reaction records, so a cited paper may support only one of the underlying steps.

SSH3 catalyses a step that precedes the step catalysed by GALNT1 [PMID 7592619, 8690719]; GALNT10; GALNT11; GALNT12; GALNT13; GALNT14; GALNT15; GALNT16; GALNT17; GALNT18; GALNT2; GALNT3; GALNT4; GALNT5; GALNT6; GALNT7; GALNT8; GALNT9; GALNTL6; OGT [PMID 2137449]; SELENOO [PMID 30270044]; TPST1 [PMID 9501187]; TPST2.